Curated chemical-gene interactions, Comparative Toxicogenomics Database
Organism: Rattus norvegicus

The compound results in decreased susceptibility to protein:
- Ucn (PMID 20237592)

Interactions in context:
- [the compound co-treated with AGT protein] results in increased phosphorylation of FOS protein (PMID 33872574)
- [the compound co-treated with AGT protein] results in increased phosphorylation of MAPK1 protein (PMID 33872574)
- [the compound co-treated with AGT protein] results in increased phosphorylation of MAPK3 protein (PMID 33872574)
- the compound promotes the reaction [AGT protein results in increased expression of CRH protein] (PMID 33872574)
- [IL1RN protein co-treated with the compound] promotes the reaction [AGT protein results in increased expression of CRH protein] (PMID 33872574)
- [IL1RN protein co-treated with the compound] promotes the reaction [AGT protein results in increased expression of FOS protein] (PMID 33872574)
- [IL1RN protein co-treated with the compound] promotes the reaction [AGT protein results in increased phosphorylation of MAPK1 protein] (PMID 33872574)
- [IL1RN protein co-treated with the compound] promotes the reaction [AGT protein results in increased phosphorylation of MAPK3 protein] (PMID 33872574)
- the compound inhibits the reaction [UCN protein inhibits the reaction [Thapsigargin results in increased uptake of Calcium]] (PMID 17885217)
- the compound inhibits the reaction [UCN protein inhibits the reaction [Thapsigargin results in increased uptake of Manganese]] (PMID 17885217)

Effects on cell and tissue processes:
- [AGT protein co-treated with the compound] affects glutamate metabolic process, in Paraventricular Hypothalamic Nucleus (PMID 33872574)
- [[AGT protein co-treated with the compound] affects glutamate metabolic process] which results in increased abundance of Glutamic Acid, in Paraventricular Hypothalamic Nucleus (PMID 33872574)
- [IL1RN protein co-treated with the compound] promotes the reaction [[AGT protein affects glutamate metabolic process] which results in increased abundance of Glutamic Acid], in Paraventricular Hypothalamic Nucleus (PMID 33872574)
- [IL1RN protein co-treated with the compound] promotes the reaction [[AGT protein affects lipid catabolic process] which results in increased abundance of Malondialdehyde], in Paraventricular Hypothalamic Nucleus (PMID 33872574)
- [the compound co-treated with AGT protein] results in increased positive regulation of blood pressure, in Tail (PMID 33872574)
- [the compound co-treated with IL1RN protein] promotes the reaction [AGT protein results in increased positive regulation of blood pressure], in Tail (PMID 33872574)
- [IL1RN protein co-treated with the compound] promotes the reaction [[AGT protein affects reactive oxygen species metabolic process] which results in increased abundance of Reactive Oxygen Species], in Paraventricular Hypothalamic Nucleus (PMID 33872574)
- the compound promotes the reaction [AGT protein results in decreased superoxide dismutase activity], in Paraventricular Hypothalamic Nucleus (PMID 33872574)
- [IL1RN protein co-treated with the compound] promotes the reaction [AGT protein results in decreased superoxide dismutase activity], in Paraventricular Hypothalamic Nucleus (PMID 33872574)

Compound: astressin (MeSH C104416)
